Adenosylcobalamin biosynthesis in Burkholderia pseudomallei (strain K96243)

Class: Cofactor biosynthesis

Member: Cobyric acid synthase, gene cobQ (BPSL0987), UniProt Q63WA1
  Function: Catalyzes amidations at positions B, D, E, and G on adenosylcobyrinic A,C-diamide. NH(2) groups are provided by glutamine, and one molecule of ATP is hydrogenolyzed for each amidation.
  Evidence for the pathway: by sequence model

Sub-pathway: cob(II)yrinate a,c-diamide from sirohydrochlorin (anaerobic route)
Step 6 of 10: Cobalt-precorrin-5B C(1)-methyltransferase, gene cbiD (BPSL1757), UniProt Q63U59, EC 2.1.1.195
  Co-precorrin-5B + S-adenosyl-L-methionine = Co-precorrin-6A + S-adenosyl-L-homocysteine [RHEA:26285]
  Function: Catalyzes the methylation of C-1 in cobalt-precorrin-5B to form cobalt-precorrin-6A.
  Evidence for the pathway: by sequence model
